Possible Homo sapiens genes, matched automatically to the figure's text: SCARB1, APC, MPC1, NPC2, SREBF1, HMGCS1, MSMO1, LSS, DHCR24, DHCR7, STAR, CYP27A1, ABCA1, ABCG1, ABCA4, CAT, PLN

Caption: Overview of the pan-cancer and cholesterol metabolism pathways atlas. a. Schematic representation of cholesterol metabolism pathways, indicating the genes included in each pathway for ssGSEA-based enrichment scoring; b. Anatomical distribution of 26 TCGA cancer projects across 19 tumor sites, with corresponding numbers of tumor and normal samples. ACC, adrenocortical carcinoma; BLCA, bladder carcinoma; BRCA, breast carcinoma; CESC, cervical carcinoma; COAD, colon adenocarcinoma; ESCA, oesophageal carcinoma; GBM, glioblastoma multiforme; KICH, kidney chromophobe carcinoma; KIRC, kidney renal clear cell carcinoma; KIRP, kidney renal papillary carcinoma; LGG, low grade glioma; LIHC, hepatocellular carcinoma; LUAD, lung adenocarcinoma; LUSC, lung squamous cell carcinoma; PAAD, pancreatic carcinoma; PRAD, prostate carcinoma; READ, rectal adenocarcinoma; OV, ovarian serous adenocarcinoma; SARC, sarcoma; SKCM, skin melanoma; STAD, stomach carcinoma; TGCT, testicular germ cell tumor; THCA, thyroid carcinoma; UCEC, uterine carcinoma; UCS, uterine carcinosarcoma; UVM, uveal melanoma
Paper: Pan-cancer analysis of cholesterol metabolism reveals the uptake as a modulator of tumor immune features and of the KRAS pathway. Ana Luísa Machado, et al. Cell Oncol (Dordr). 2026 Feb;49(1). PMC12901284, F1
Pathway figure: Pan-cancer and cholesterol metabolism pathways atlas
